Valine, Leucine, and Isoleucine Metabolism in Escherichia coli str. K-12 substr. MG1655
Subsystem of iAF1260, a genome-scale metabolic model of Escherichia coli str. K-12 substr. MG1655. It holds 15 reactions and 16 genes.

1. Acetolactate synthase (ACLS), EC 2.2.1.6
   H+ + 2 Pyruvate => (S)-2-Acetolactate + CO2  (cytosol)
   Genes: (ilvH [b0078] and ilvI [b0077]) or (ilvN [b3670] and ilvB [b3671])
   Rhea 25252, 25251; KEGG R00226; MetaNetX MNXR95271

2. Ketol-acid reductoisomerase (2,3-dihydroxy-3-methylbutanoate) (KARA1), EC 1.1.1.86, 1.1.1.383
   (R)-2,3-Dihydroxy-3-methylbutanoate + NADP+ <=> (S)-2-Acetolactate + H+ + NADPH  (cytosol)
   Genes: ilvC [b3774]
   Rhea 22070, 22068; KEGG R04439; MetaNetX MNXR97523

3. Dihydroxy-acid dehydratase (2,3-dihydroxy-3-methylbutanoate) (DHAD1), EC 4.2.1.9
   (R)-2,3-Dihydroxy-3-methylbutanoate => 3-Methyl-2-oxobutanoate + H2O  (cytosol)
   Genes: ilvD [b3771]
   Rhea 24810, 24811; KEGG R04441; MetaNetX MNXR97358

4. 2-isopropylmalate synthase (IPPS), EC 2.3.3.13
   3-Methyl-2-oxobutanoate + Acetyl-CoA + H2O => 3-Carboxy-3-hydroxy-4-methylpentanoate + CoA + H+  (cytosol)
   Genes: leuA [b0074]
   Rhea 21527, 21525; KEGG R01213; MetaNetX MNXR100879

5. 2-isopropylmalate hydratase (IPPMIb), EC 4.2.1.33
   2-Isopropylmaleate + H2O <=> 3-Carboxy-3-hydroxy-4-methylpentanoate  (cytosol)
   Genes: leuC [b0072] and leuD [b0071]
   Rhea 16293, 16295; KEGG R03968; MetaNetX MNXR100826

6. Valine transaminase (VALTA), EC 2.6.1.42, 2.6.1.6
   2-Oxoglutarate + L-Valine <=> 3-Methyl-2-oxobutanoate + L-Glutamate  (cytosol)
   Genes: ilvE [b3770]
   Rhea 24813, 24816; KEGG R01214; MetaNetX MNXR96230

7. Isoleucine transaminase (ILETA), EC 2.6.1.42
   2-Oxoglutarate + L-Isoleucine <=> (S)-3-Methyl-2-oxopentanoate + L-Glutamate  (cytosol)
   Genes: ilvE [b3770]
   Rhea 24803, 24802; KEGG R02199; MetaNetX MNXR96228

8. Leucine transaminase (irreversible) (LEUTAi), EC 2.6.1.42, 2.6.1.6, 2.6.1.67
   4-Methyl-2-oxopentanoate + L-Glutamate => 2-Oxoglutarate + L-Leucine  (cytosol)
   Genes: tyrB [b4054] or ilvE [b3770]
   Rhea 18323, 18324; KEGG R01090; MetaNetX MNXR96229

9. 3-isopropylmalate dehydrogenase (IPMD), EC 1.1.1.85
   3-Carboxy-2-hydroxy-4-methylpentanoate + NAD+ => 3-Carboxy-4-methyl-2-oxopentanoate + H+ + NADH  (cytosol)
   Genes: leuB [b0073]
   Rhea 10894, 10893; KEGG R04426; MetaNetX MNXR100878

10. 2-Oxo-4-methyl-3-carboxypentanoate decarboxylation (OMCDC), EC 1.1.1.85
   3-Carboxy-4-methyl-2-oxopentanoate + H+ => 4-Methyl-2-oxopentanoate + CO2  (cytosol)
   Genes: leuB [b0073]
   Rhea 25078, 25080; KEGG R01652; MetaNetX MNXR102180

11. 3-isopropylmalate dehydratase (IPPMIa), EC 4.2.1.33
   3-Carboxy-2-hydroxy-4-methylpentanoate <=> 2-Isopropylmaleate + H2O  (cytosol)
   Genes: leuD [b0071] and leuC [b0072]
   Rhea 10679, 10677; KEGG R04001; MetaNetX MNXR100827

12. L-threonine deaminase (THRD_L), EC 4.3.1.19
   L-Threonine => 2-Oxobutanoate + Ammonium  (cytosol)
   Genes: ilvA [b3772] or sdaB [b2797] or sdaA [b1814] or tdcB [b3117]
   Rhea 22108, 22111; KEGG R00996; MetaNetX MNXR104714

13. 2-aceto-2-hydroxybutanoate synthase (ACHBS), EC 2.2.1.6
   2-Oxobutanoate + H+ + Pyruvate => (S)-2-Aceto-2-hydroxybutanoate + CO2  (cytosol)
   Genes: (ilvH [b0078] and ilvI [b0077]) or (ilvN [b3670] and ilvB [b3671])
   Rhea 27657, 27655; KEGG R08648; MetaNetX MNXR95260

14. Ketol-acid reductoisomerase (2-Acetolactate) (KARA2), EC 1.1.1.86
   (S)-2-Aceto-2-hydroxybutanoate + H+ + NADPH <=> (R)-2,3-Dihydroxy-3-methylpentanoate + NADP+  (cytosol)
   Genes: ilvC [b3774]
   Rhea 13496, 13494; MetaNetX MNXR100902

15. Dihydroxy-acid dehydratase (2,3-dihydroxy-3-methylpentanoate) (DHAD2), EC 4.2.1.9
   (R)-2,3-Dihydroxy-3-methylpentanoate => (S)-3-Methyl-2-oxopentanoate + H2O  (cytosol)
   Genes: ilvD [b3771]
   Rhea 27694, 27696; KEGG R05070; MetaNetX MNXR97359

Genes: ilvH, ilvI, ilvN, ilvB, ilvD, ilvE, leuB, leuD, leuC, leuA, ilvC, tyrB, ilvA, sdaB, sdaA, tdcB